Organism: Saccharomyces cerevisiae S288C
Source: Saccharomyces Genome Database

Targets (34):
- SNR128 (snR128), ncRNA: chromatin immunoprecipitation-chip
- SNR190 (snR190), ncRNA: chromatin immunoprecipitation-chip
- SNR49 (snR49), ncRNA: chromatin immunoprecipitation-chip
- SNR53 (snR53), ncRNA: chromatin immunoprecipitation-chip
- SNR67 (snR67), ncRNA: chromatin immunoprecipitation-chip
- ICS2 (YBR157C), Ics2p: chromatin immunoprecipitation-chip
- AMN1 (YBR158W), Amn1p: chromatin immunoprecipitation-chip
- SED1 (YDR077W), Sed1p: chromatin immunoprecipitation-chip
- AFR1 (YDR085C), Afr1p: chromatin immunoprecipitation-chip
- GIC2 (YDR309C), Gic2p: chromatin immunoprecipitation-chip
- AGE1 (YDR524C), GTPase-activating protein AGE1: chromatin immunoprecipitation-chip
- YDR524C-B, uncharacterized protein: chromatin immunoprecipitation-chip
- YDR524W-C, uncharacterized protein: chromatin immunoprecipitation-chip
- SNA2 (YDR525W-A), Sna2p: chromatin immunoprecipitation-chip
- IRC22 (YEL001C), Irc22p: chromatin immunoprecipitation-chip
- YEL023C, uncharacterized protein: microarray RNA expression level
- RML2 (YEL050C), mitochondrial 54S ribosomal protein uL2m RML2: chromatin immunoprecipitation-chip
- MNN1 (YER001W), alpha-1,3-mannosyltransferase MNN1: chromatin immunoprecipitation-chip
- DUG1 (YFR044C), metallodipeptidase: microarray RNA expression level
- RCK1 (YGL158W), putative serine/threonine protein kinase RCK1: chromatin immunoprecipitation-chip
- CRH1 (YGR189C), transglycosylase: chromatin immunoprecipitation-chip
- SBP1 (YHL034C), Sbp1p: chromatin immunoprecipitation-chip
- POG1 (YIL122W), Pog1p: chromatin immunoprecipitation-chip
- IME2 (YJL106W), protein kinase IME2: chromatin immunoprecipitation-chip
- YJL107C, uncharacterized protein: chromatin immunoprecipitation-chip
- RPA34 (YJL148W), DNA-directed RNA polymerase I subunit RPA34: chromatin immunoprecipitation-chip
- YKL096C-B, uncharacterized protein: chromatin immunoprecipitation-chip
- CWP1 (YKL096W), Cwp1p: chromatin immunoprecipitation-chip
- SRL3 (YKR091W), DNA-binding protein SRL3: chromatin immunoprecipitation-chip
- NFT1 (YKR103W), putative multidrug transporter NFT1: chromatin immunoprecipitation-chip
- MID2 (YLR332W), Mid2p: chromatin immunoprecipitation-chip
- CCW14 (YLR390W-A), Ccw14p: chromatin immunoprecipitation-chip
- SUN4 (YNL066W), putative glucosidase SUN4: chromatin immunoprecipitation-chip
- LYS9 (YNR050C), saccharopine dehydrogenase (NADP+, L-glutamate-forming): chromatin immunoprecipitation-chip

Regulator: RLM1
Regulator gene: YPL089C, Rlm1p
